MNXR196344: 1-O-sinapoyl-beta-D-glucose:pelargonidin-3-O-beta-D-glucoside 5-O-beta-D-glucosyltransferase

Reaction: 1-O-(trans-sinapoyl)-beta-D-glucose (MNXM1106720) + pelargonidin 3-O-beta-D-glucoside (MNXM1368463) = pelargonin (MNXM1371950) + (E)-sinapate (MNXM726760)
Mass and charge balanced.
Compounds:
- 1-O-(trans-sinapoyl)-beta-D-glucose (MNXM1106720; chebi:16546), C17H22O10, charge 0, SMILES COC1=CC(/C=C/C(=O)O[C@@H]2O[C@H](CO)[C@@H](O)[C@H](O)[C@H]2O)=CC(OC)=C1O
- pelargonidin 3-O-beta-D-glucoside (MNXM1368463; chebi:144778), C21H20O10, charge 0, SMILES [O-]C1=C2C=C(O[C@@H]3O[C@H](CO)[C@@H](O)[C@H](O)[C@H]3O)C(C3=CC=C(O)C=C3)=[O+]C2=CC(O)=C1
- pelargonin (MNXM1371950; chebi:133365), C27H31O15, charge 1, SMILES OC[C@H]1O[C@@H](OC2=CC3=C(C=C(O)C=C3O[C@@H]3O[C@H](CO)[C@@H](O)[C@H](O)[C@H]3O)[O+]=C2C2=CC=C(O)C=C2)[C@H](O)[C@@H](O)[C@@H]1O
- (E)-sinapate (MNXM726760; chebi:30023), C11H11O5, charge -1, SMILES COC1=CC(/C=C/C(=O)[O-])=CC(OC)=C1O
EC numbers: 2.4.1.299 (cyanidin 3-O-glucoside 5-O-glucosyltransferase (acyl-glucose))

The same reaction in each source database:
- KEGG R10298 (1-O-sinapoyl-beta-D-glucose:pelargonidin-3-O-beta-D-glucoside 5-O-beta-D-glucosyltransferase): Pelargonidin 3-O-glucoside + 1-O-Sinapoyl-beta-D-glucose <=> Pelargonin + Sinapate
